RHEA:55812: bacteriochlorophyllide c C-7(1)-hydroxylase

Enzyme classification: EC 1.17.98.2, bacteriochlorophyllide c C-7(1)-hydroxylase
Equation: a bacteriochlorophyllide d + 2 S-adenosyl-L-methionine + H2O = a bacteriochlorophyllide f + 2 5'-deoxyadenosine + 2 L-methionine + 2 H(+)
Left side:
- a bacteriochlorophyllide d [bacteriochlorophyllide d(1−)]: CHEBI:90955; formula C31H27MgN4O4R2, charge -1; SMILES *CC1=C(C)C2=[N+]3C1=Cc1c(*)c4c5n1[Mg-2]31n3c(c(C)c(C(C)O)c3=C2)=CC2=[N+]1C(=C5CC4=O)[C@@H](CCC(=O)[O-])[C@@H]2C
- H2O [water]: CHEBI:15377; formula H2O, charge 0; SMILES O
- 2 x S-adenosyl-L-methionine [S-adenosyl-L-methionine zwitterion]: CHEBI:59789; formula C15H23N6O5S, charge 1; SMILES C[S+](CC[C@H]([NH3+])C(=O)[O-])C[C@H]1O[C@@H](n2cnc3c(N)ncnc32)[C@H](O)[C@@H]1O
Right side:
- a bacteriochlorophyllide f [bacteriochlorophyllide f(1−)]: CHEBI:139237; formula C31H25MgN4O5R2, charge -1; SMILES *CC1=C(C=O)C2=[N+]3C1=Cc1c(*)c4c5n1[Mg-2]31n3c(c(C)c(C(C)O)c3=C2)=CC2=[N+]1C(=C5CC4=O)[C@@H](CCC(=O)[O-])[C@@H]2C
- 2 x 5'-deoxyadenosine: CHEBI:17319; formula C10H13N5O3, charge 0; SMILES C[C@H]1O[C@@H](n2cnc3c(N)ncnc32)[C@H](O)[C@@H]1O
- 2 x L-methionine [L-methionine zwitterion]: CHEBI:57844; formula C5H11NO2S, charge 0; SMILES CSCC[C@H]([NH3+])C(=O)[O-]
- 2 x H(+) [hydron]: CHEBI:15378; formula H, charge 1; SMILES [H+]
Reaction SMILES (left to right): *CC1=C(C)C2=[N+]3/C1=C\C1=C(/*)C4=C5C(=C6[C@@H](CCC(=O)[O-])[C@H](C)C7=[N+]6[Mg-2]3(N51)N1/C(=C\7)C(C)=C(C(C)O)/C1=C/2)CC4=O.C[S+](CC[C@H]([NH3+])C(=O)[O-])C[C@H]1O[C@@H](N2C=NC3=C2N=CN=C3N)[C@H](O)[C@@H]1O.C[S+](CC[C@H]([NH3+])C(=O)[O-])C[C@H]1O[C@@H](N2C=NC3=C2N=CN=C3N)[C@H](O)[C@@H]1O.[H]O[H]>>*CC1=C(C=O)C2=[N+]3/C1=C\C1=C(/*)C4=C5C(=C6[C@@H](CCC(=O)[O-])[C@H](C)C7=[N+]6[Mg-2]3(N51)N1/C(=C\7)C(C)=C(C(C)O)/C1=C/2)CC4=O.C[C@H]1O[C@@H](N2C=NC3=C(N)N=CN=C32)[C@H](O)[C@@H]1O.C[C@H]1O[C@@H](N2C=NC3=C(N)N=CN=C32)[C@H](O)[C@@H]1O.CSCC[C@H]([NH3+])C(=O)[O-].CSCC[C@H]([NH3+])C(=O)[O-].[H+].[H+]
Status: approved, chemically balanced.
Cross-references: MetaCyc RXN-18422
Comment: Multi-step reaction: RHEA:55816 + RHEA:55820 + RHEA:55824

Enzymes curated in Swiss-Prot (1 proteins, 1 organisms):
- Chlorobaculum limnaeum: bciD, Bacteriochlorophyllide c C-7(1)-hydroxylase (N0DKX5; experimental; PMID:27994052)

Literature: PMID:27994052
